Caption: (a) Metabolic pathway of thiols and (b) derivatization reaction of SBD-F with thiols.
Paper: Quantification of Intracellular Thiols by HPLC-Fluorescence Detection. Hiroki Yamamoto, et al. Molecules. 2021 Apr;26(8):2365. PMC8072558, F1
Pathway figure: Quantification of Intracellular Thiols by HPLC-Fluorescence Detection
